KCTD16 (Homo sapiens): relations recorded in Comparative Toxicogenomics Database
Gene-to-gene relations here were derived automatically, often by joining two papers through a shared chemical. They need not mean that one gene acts on the other.

KCTD16 is affected by (-)-epigallocatechin 3-gallate [PMID 22079256]; 3-methylcholanthrene [PMID 20348232]; CGP 52608 [PMID 28238834]; O-methyleugenol [PMID 32234424]; S-(1,2-dichlorovinyl)-L-cysteine [PMID 35811015]; aflatoxin B1 [PMID 30157460, 32234424]; benzo[a]pyrene [PMID 27901495]; dioxygen [PMID 26516004]; doxorubicin [PMID 29803840]; lead(0) [PMID 28903495]; phenobarbital [PMID 19084549]; polychlorobiphenyl [PMID 21334430]; potassium chromate [PMID 22079256]; silicon dioxide [PMID 25895662]; trichostatin A [PMID 24935251].
KCTD16 is in a complex with AHR; RORA.